Inhibition of  LDH activity leads to Decreased, Glycolysis
Key event relationship 3595, AOP-Wiki
Upstream event: Inhibition of  LDH activity
Downstream event: Decreased, Glycolysis

Part of:
- DBDPE-induced DNA strand breaks and LDH activity inhibition leading to population growth rate decline via energy metabolism disrupt and apoptosis (AOP 592)